Reaction: geranylgeranyl-chlorophyll a (MNXM1107451) + diphosphate (MNXM11) = chlorophyllide a (MNXM1108183) + (2E,6E,10E)-geranylgeranyl diphosphate (MNXM728266)
Mass and charge balanced.
Compounds:
- geranylgeranyl-chlorophyll a (MNXM1107451; chebi:64668), C55H66MgN4O5, charge 0, SMILES C=CC1=C2C=C3C(C)=C(CC)C4=[N+]3[Mg-2]35N2C(=C1C)C=C1[C@@H](C)[C@H](CCC(=O)OC/C=C(\C)CC/C=C(\C)CC/C=C(\C)CCC=C(C)C)C(=[N+]13)C1=C2C(=C(C)C(=C4)N25)C(=O)[C@@H]1C(=O)OC
- diphosphate (MNXM11; chebi:33019), HO7P2, charge -3, SMILES [H]OP(=O)([O-])OP(=O)([O-])[O-]
- chlorophyllide a (MNXM1108183; chebi:16900), C35H34MgN4O5, charge 0, SMILES C=CC1=C2C=C3C(C)=C(CC)C4=[N+]3[Mg-2]35N2C(=C1C)C=C1[C@@H](C)[C@H](CCC(=O)O)C(=[N+]13)C1=C2C(=C(C)C(=C4)N25)C(=O)[C@@H]1C(=O)OC
- (2E,6E,10E)-geranylgeranyl diphosphate (MNXM728266; chebi:58756), C20H33O7P2, charge -3, SMILES CC(C)=CCC/C(C)=C/CC/C(C)=C/CC/C(C)=C/COP(=O)([O-])OP(=O)([O-])[O-]

The same reaction in each source database:
- ModelSEED: H+ + Geranylgeranyl diphosphate + Chlorophyllide = PPi + GG-chl a

Names: RXN-7663.c; RXN-7663.d; RXN-7663.e
EC numbers: 2.5.1.-
Source identifiers: ModelSEED rxn24357, ModelSEED rxn28347, ModelSEED rxn38420
MetaNetX MNXR176976
